manganese(III) acetate dihydrate
Rattus norvegicus, Comparative Toxicogenomics Database, MeSH C521134

Manganese(III) acetate dihydrate results in increased phosphorylation of protein:
- Mapk1, Mapk3 (PMID 20648640)

Interactions in context:
- AQP4 protein affects the susceptibility to manganese(III) acetate dihydrate (PMID 20648640)
- Deferoxamine inhibits the reaction [manganese(III) acetate dihydrate results in increased expression of AQP4 protein] (PMID 20648640)
- manganese(III) acetate dihydrate results in increased expression of and affects the localization of AQP4 protein (PMID 20648640)
- SB 239063 inhibits the reaction [manganese(III) acetate dihydrate results in increased expression of AQP4 protein] (PMID 20648640)
- U 0126 inhibits the reaction [manganese(III) acetate dihydrate results in increased expression of AQP4 protein] (PMID 20648640)
- Vitamin E inhibits the reaction [manganese(III) acetate dihydrate results in increased expression of AQP4 protein] (PMID 20648640)
